Quantitative Measurement of Organic Acids in Tissues from Gastric Cancer Patients Indicates Increased Glucose Metabolism in Gastric Cancer
Quantitative Measurement of Organic Acids in Tissues from Gastric Cancer Patients Indicates Increased Glucose Metabolism in Gastric Cancer. Hoon Hur, et al. PLoS One. 2014;9(6):e98581. PMC4049586, F3

This well-known pathway describes the inhibition of the conversion of pyruvate to acetyl CoA, alteration of the TCA cycle, increased glutaminolysis and ketone body production. Organic acids within the box were measured for both cancer and normal tissues in this study. *represents significantly increased levels of OAs in gastric cancer tissues.
